Crosstalk between Nuclear Factor I-C and Transforming Growth FactorB1 Signaling Regulates Odontoblast Differentiation and Homeostasis
Crosstalk between Nuclear Factor I-C and Transforming Growth Factor-β1 Signaling Regulates Odontoblast Differentiation and Homeostasis. Dong-Seol Lee, et al. PLoS One. 2011;6(12):e29160. PMC3241690, F7

During early odontoblast differentiation, p-Smad2/3 induced by TGF-β1 signaling increased binding to NFI-C in the cytoplasm. On the other hand, MAPK activation by TGF-β1 signaling increased the interaction of phosphorylated NFI-C and Smurf1/2. Collectively, TGF-β1 and MAPK activation enhanced the interaction and formation of Smad2/3-NFI-C-Smurf1/2 complex and resulted in the degradation of NFI-C. In contrast, during late odontoblast differentiation and mineralization, NFI-C signaling resulted in the dephosphorylation of p-Smad2/3. Consequently, TGF-β1 induces odontoblast differentiation through the Smad signaling pathway in early odontoblast differentiation, while NFI-C signaling modulates late odontoblast differentiation and mineralization.

Candidate Homo sapiens genes, from OCR of the figure and alias matching: NFIC, SMAD2, SMURF1, SMAD3, SMAD4, SMURF2
